CXCR7-EGFR crosstalk and its effect on the MAPK signaling pathway
CX Chemokine Receptor 7 Contributes to Survival of KRAS-Mutant Non-Small Cell Lung Cancer upon Loss of Epidermal Growth Factor Receptor. Bin Liu, et al. Cancers (Basel). 2019 Apr;11(4):455. PMC6520904, F7

The proposed model of CXCR7-EGFR crosstalk and its effect on the MAPK signaling pathway. EGFR-ERK and CXCR7-ERK signaling pathways promote tumor cell development (left). Ablation of EGFR leads to overexpression of CXCR7/CXCL12 and subsequently stimulates the ERK pathway, resulting in tumor cell survival (middle). Dual inhibition of EGFR and CXCR7 further suppresses ERK signaling and synergistically inhibits tumor growth (right). Thickness of the arrow shows strength of the signaling. The number of solid dots (in red or green) shows the amount of the endogenous epidermal growth factor (EGF) or CXCL12.

Possible Homo sapiens genes, matched automatically to the figure's text: EGFR, EGF, CXCL12
